Platelet Glycoprotein-Ib (GPIb) May Serve as a Bridge between Type 2 Diabetes Mellitus (T2DM) and Atherosclerosis, Making It a Potential Target for Antiplatelet Agents in T2DM Patients
Platelet Glycoprotein-Ib (GPIb) May Serve as a Bridge between Type 2 Diabetes Mellitus (T2DM) and Atherosclerosis, Making It a Potential Target for Antiplatelet Agents in T2DM Patients. Muttia Amalia, et al. Life (Basel). 2023 Jul;13(7):1473. PMC10381765, F2

Metabolic dysregulation in T2DM will contribute to greater platelet hyperreactivity. Dysregulated metabolic conditions in patients with T2DM will result in: (1) lower production of NO and PGI2; (2) reduced inhibition of the P2Y12 pathway; (3) increased oxidative stress and intracellular Ca2+signaling activate the PKC pathway; (4) decreased production of antioxidants; (5) increased protein glycation on the platelet surface; (6) enhanced surface expression of glycoproteins, such as GPIb and GPIIb/IIIa. Together, these factors contribute to a prothrombotic environment, thus promoting the development of vascular occlusion and atherothrombosis in T2DM.
